Organism: Schizosaccharomyces pombe 972h-

Components:
rrp40 (Exosome complex component rrp40, UniProt O13903)
ski6 (Exosome complex component ski6, UniProt O42872)
rrp46 (Exosome complex component rrp46, UniProt O42894)
csl4 (Exosome complex component csl4, UniProt O59821)
rrp42 (Exosome complex component rrp42, UniProt O60124)
rrp45 (Exosome complex component rrp45, UniProt O74918)
dis3 (Exosome complex exonuclease dis3, UniProt P37202)
rrp4 (Exosome complex component rrp4, UniProt Q09704)
rrp6 (Exosome complex exonuclease rrp6, UniProt Q10146)
rrp43 (Exosome complex component rrp43, UniProt Q10205)
mtr3 (Exosome complex component mtr3, UniProt Q9P7R3)

EC: 3.1.13, 3.1.26
Evidence: biological system reconstruction evidence based on inference from background scientific knowledge used in manual assertion (ECO:0005547)
References: PMID 29906447

Complex: Nucleolar exosome complex
Complex Portal accession: CPX-8914

3' -5' exo- and endoribonuclease complex that is involved in RNA maturation and degradation which include the removal of unstable and aberrant transcripts and may also regulate the levels of specific transcripts in response to environmental factors. Restricted to processing linear and circular single-stranded RNAs only. RNAs with complex secondary structures, particularly at the 3' end of the molecule, may have to be unwound or pre-processed by co-factors prior to entering the complex. Although some RNAs may be targeted directly to the catalytic subunits, the majority of substrates enter the barrel-like structure of the exosome through a pore at the centre of the cap and are threaded through the central channel in a 3' to 5' orientation. The ribonuclease activity of the catalytic subunits facilitates the degradation process.

Properties: The RNA exosome contains a catalytically inactive but evolutionarily conserved core complex of 9 subunits (Exo-9). This barrel-shaped Exo-9 is formed by a hexameric ring of RNase PH domain-containing subunits ski1, rrp45, rrp46), rrp43, mtr3, rrp42 and a peripheral cap consisting of S1 domain-containing components csl4, rrp4 and rrp40 located on the top of the ring structure. Exo-9 has no exoribonuclease activity although an active site created in the binding surface of rrp41-rrp45 may provide very low phosphorolytic activity. Exo-9 facilitates the binding and presentation of RNA for ribonucleolysis and serves as a scaffold for the association with the catalytic subunits. Full ribonuclease activity is only achieved when dis3 and rrp6 bind to the base of Exo-9

Gene Ontology: nuclear exosome (RNase complex) (GO:0000176); 3'-5'-RNA exonuclease activity (GO:0000175); RNA binding (GO:0003723); RNA endonuclease activity, producing 5'-phosphomonoesters (GO:0016891); RNA processing (GO:0006396)